# PIM3
Type: protein
Organism: Homo sapiens
Identifier: Q86V86
Protein name: Serine/threonine-protein kinase pim-3

Curated causal relations that act on it:
- SGI-1776 (chemical) down-regulates PIM3 by chemical inhibition.
  Evidence (Other; Homo sapiens; Selleck)